Decreased, blood plasma volume leads to Increased, Blood viscosity
Key event relationship 3347, AOP-Wiki
Upstream event: Decreased, blood plasma volume
Downstream event: Increased, Blood viscosity

Taxa (evidence): fish (high)
Life stages: All life stages (high)
Sex: Unspecific (high)

Part of:
- Decreased Sodium/Potassium ATPase activity leads to Heart failure (AOP 539)

Description:
Decreased blood plasma volume leads to increased blood viscosity due to increased concentration of blood components including plasma proteins and red blood cells, known as hemoconcentration. Increased concentration of red blood cells increases probability of aggregation and increased resistance to blood flow due to increased friction (Cinar et al. 1999), resulting in increased viscosity.

Evidence collection:
This Key Event Relationship was developed as part of an Environmental Protection Agency effort to represent putative AOPs from peer-reviewed literature which were heretofore unrepresented in the AOP-Wiki. Brix et al. (2022) focused on identifying Adverse Outcome Pathways associated with chronic copper exposure in aquatic vertebrates through review of existing literature, and provided initial network analysis.
Cited empirical studies are focused on blood plasma volume and blood viscosity in freshwater fish, in support of development of AOP 539 for Brix et al. (2022) content.
Authors of KER 3347 did a further evaluation of published peer-reviewed literature to provide additional evidence in support of the key event relationship.

Biological plausibility:
The relationship between blood plasma volume and blood viscosity has been studied in physiological experiments examining the effects of temperature, chemical stressors, and activity, with resulting decreases in plasma volume leading to increased concentrations of red blood cells and blood proteins. There is a well-established relationship between increased concentration of blood components and increased blood viscosity due to increased resistance to blood flow.

Empirical evidence:
Species | Duration | Dose | Decreased plasma volume? | Increased blood viscosity? | Summary | Citation
Rainbow trout (Salmo gairdneri) | 3 days | Low pH (4.0-4.5) | yes | yes | Adult trout showed statistically significant decreased plasma volume leading to increased blood viscosity. | Milligan and Wood (1982)
Rainbow trout (Oncorhynchus mykiss) | 24 hours | 4.9 umol/L copper | yes | yes | Adult trout showed decreased plasma volume inferred from statistically significant increased plasma protein concentrations leading to increased blood viscosity inferred from statistically significant increased hematocrit. | Wilson and Taylor (1993)

Taxonomic applicability:
Life Stage: Applies to all life stages.
Sex: Applies to both males and females.
Taxonomic: Freshwater true chordates, with evidence primarily from fish.

References:
Brix, K.V., De Boeck, G., Baken, S., and Fort, D.J. 2022. Adverse Outcome Pathways for Chronic Copper Toxicity to Fish and Amphibians. Environmental Toxicology and Chemistry 41(12): 2911-2927.
Cinar, Y.C., Demir, G., Pac, M., and Cinar, A.B. 1999. Effect of hematocrit on blood pressure via hyperviscosity. American Journal of Hypertension 12(7): 739–743.
Milligan, C.L. and Wood, C.M. 1982. Disturbances in haematology, fluid volume distribution and circulatory function associated with low environmental pH in the rainbow trout, Salmo gairdneri. Journal of Experimental Biology 99: 397-415.
Wilson, R.W. and Taylor, E.W. 1993. The physiological responses of freshwater rainbow trout, Oncorhynchus mykiss, during acutely lethal copper exposure. Journal of Comparative Physiology B 163:38-47.
NOTE: Italics indicate edits from John Frisch September 2024.